PM100117, PM100118 biosynthetic gene cluster from Streptomyces caniferus (MIBiG BGC0001359)

Organism: Streptomyces caniferus (NCBI taxon 285557)
Biosynthetic class: PKS
Locus: LN997801.1
Annotation: completeness unknown, quality questionable, entry retired (Entry is spread over multiple contigs).

Compounds
PM100117: C82H132O29, 1580.8854 Da; SMILES CCC(OC1CC(C)(O)C(OC2OC(C)C(CC2O)OC(=O)C(C)C(OC2CCC(O)C(C)O2)C2=CC3=C(C=C2)C(=O)C(C)=CC3=O)C(C)O1)C(C)C(O)C(C)C(O)C(C)C1OC(=O)\C=C\CC(O)CC(O)CCCC(O)CCC(C)C(O)C(=O)C2(O)CC(O)CC(CC(O)CC(O)CC(O)CCCC(O)CCC1C)O2
PM100118: C82H132O28, 1564.8905 Da; SMILES [H]C1CC(OC(=O)C(C)C(OC2CCC(O)C(C)O2)C2=CC3=C(C=C2)C(=O)C(C)=CC3=O)C(C)OC1OC1C(C)OC(CC1(C)O)OC(CC)C(C)C(O)C(C)C(O)C(C)C1OC(=O)\C=C\CC(O)CC(O)CCCC(O)CCC(C)C(O)C(=O)C2(O)CC(O)CC(CC(O)CC(O)CC(O)CCCC(O)CCC1C)O2

Cluster continues on LN997802.1

References: PMID 26648119, PMID 26905289